WDR45 mutation
KEGG variant 11152v1, Homo sapiens
Type: Loss of function
Gene: WDR45  WD repeat domain phosphoinositide-interacting protein 4 isoform 2

Variations
* mutations; OmimVar: 300526

Networks
* Autophagy (nt06532)

Diseases
* Neurodegeneration with brain iron accumulation (H00833)

References
* Ji C et al. beta-propeller proteins WDR45 and WDR45B regulate autophagosome maturation into autolysosomes in neural cells. Curr Biol 31:1666-1677.e6 (2021) PMID:33636118
